Schematic of the drought-induced signaling pathway based on proteome changes in switchgrass leaves
Drought-Induced Leaf Proteome Changes in Switchgrass Seedlings. Zhujia Ye, et al. Int J Mol Sci. 2016 Aug;17(8):1251. PMC5000649, F2

Schematic of the drought-induced signaling pathway based on proteome changes in switchgrass leaves. The biosynthesis of abscisic acid (ABA) was increased due to the elevated level of 9-cis-epoxycarotenoid dioxygenases (NCED) protein in drought-treated leaves. The elevated ABA level concurs with the induction of several ABA-responsive transcription factors, such as ABF2 (ABA-responsive elements-binding factor 2), GBF4 (G-box binding factor 4), GRAM, and ABA-responsive proteins including RNS (secreted ribonuclease) and KAT2 (3-ketoacyl-CoA thiolase-2). The ABA-independent signal transduction pathway appears to also play a role in drought-induced molecular regulation in switchgrass leaves. Several signal transduction processes may involve a second messenger (Ca2+).
